Text mining of the figure suggests these Homo sapiens genes: TXNRD1, RDX, CELF1, REST, IKBKE, HMOX1, KRT14, NEDD8, UBC, RIPK1, UBB, TACR1, USP2, USP28, HYDIN, MARK1, MARK3, ATP6V0C, MARK2, IL12A

Caption: YZT-mediated network analysis reveals UPS as potential target. (A) Potential network involved in YZT-treated SHSY5Y-P301L cells. The gene expression profile of YZT-treated SHSY5Y-P301L cells were analyzed by using Ingenuity Pathway Analysis (IPA and STITCH (http://stitch.embl.de/). Red: up-regulation. Green: down-regulation.
Paper: Yuan-Hu Zhi Tong Prescription Mitigates Tau Pathology and Alleviates Memory Deficiency in the Preclinical Models of Alzheimer’s Disease. A. Iyaswamy, et al. Front Pharmacol. 2020;11:584770. PMC7663173, F5
Pathway figure: YZT-mediated network analysis reveals UPS as potential target
